lipopolysaccharide, E coli O55-B5 (part 10 of 12)
Mus musculus, Comparative Toxicogenomics Database, MeSH C482199

- Imipramine affects the reaction [caryophyllene inhibits the reaction [[lipopolysaccharide, E coli O55-B5 affects glutathione metabolic process] which results in decreased abundance of Glutathione]], in Brain, Microglia, Cells, Cultured, Intracellular Space (PMID 30620895)
- iodopravadoline affects the reaction [caryophyllene inhibits the reaction [[lipopolysaccharide, E coli O55-B5 affects glutathione metabolic process] which results in decreased abundance of Glutathione]], in Brain, Microglia, Cells, Cultured, Intracellular Space (PMID 30620895)
- iodopravadoline inhibits the reaction [1,1-dimethylbutyl-1-deoxy-Delta(9)-THC inhibits the reaction [[lipopolysaccharide, E coli O55-B5 affects glutathione metabolic process] which results in decreased abundance of Glutathione]], in Brain, Microglia, Cells, Cultured, Intracellular Space (PMID 30620895)
- lipopolysaccharide, E coli O55-B5 affects glutathione metabolic process, in Brain, Microglia, Cells, Cultured, Intracellular Space (PMID 30620895)
- lipopolysaccharide, E coli O55-B5 affects glutathione metabolic process, in Lung (PMID 38454815)
- lipopolysaccharide, E coli O55-B5 affects glutathione metabolic process, in Uterus (PMID 37734199)
- [lipopolysaccharide, E coli O55-B5 affects glutathione metabolic process] which results in decreased abundance of Glutathione, in Brain, Microglia, Cells, Cultured, Intracellular Space (PMID 30620895)
- [lipopolysaccharide, E coli O55-B5 affects glutathione metabolic process] which results in decreased abundance of Glutathione, in Lung (PMID 38454815)
- [lipopolysaccharide, E coli O55-B5 affects glutathione metabolic process] which results in decreased abundance of Glutathione, in Uterus (PMID 37734199)
- nuciferine inhibits the reaction [[lipopolysaccharide, E coli O55-B5 affects glutathione metabolic process] which results in decreased abundance of Glutathione], in Uterus (PMID 37734199)
- tempol inhibits the reaction [[lipopolysaccharide, E coli O55-B5 affects glutathione metabolic process] which results in decreased abundance of Glutathione], in Lung (PMID 38454815)
- 2''-galloylhyperin inhibits the reaction [lipopolysaccharide, E coli O55-B5 results in decreased glutathione peroxidase activity], in Lung (PMID 30849337)
- asperuloside inhibits the reaction [lipopolysaccharide, E coli O55-B5 results in decreased glutathione peroxidase activity], in RAW 264.7 Cells (PMID 33974900)
- Dexamethasone inhibits the reaction [lipopolysaccharide, E coli O55-B5 results in decreased glutathione peroxidase activity], in Lung (PMID 30849337)
- lipopolysaccharide, E coli O55-B5 results in decreased glutathione peroxidase activity, in Lung (PMID 30849337)
- lipopolysaccharide, E coli O55-B5 results in decreased glutathione peroxidase activity, in RAW 264.7 Cells (PMID 33974900)
- lipopolysaccharide, E coli O55-B5 results in decreased histone H3-K27 trimethylation, in Mammary Glands, Animal, Epithelial Cells, Cell Line (PMID 35526564)
- lipopolysaccharide, E coli O55-B5 results in increased hydrogen peroxide biosynthetic process, in Microglia, Cell Line, Transformed (PMID 27216632)
- dapansutrile affects the reaction [lipopolysaccharide, E coli O55-B5 results in increased inflammatory response], in Body Regions (PMID 29378952)
- lipopolysaccharide, E coli O55-B5 results in increased inflammatory response, in Hepatocytes, Cell Line (PMID 34780724)
- lipopolysaccharide, E coli O55-B5 results in increased inflammatory response, in Myocardium (PMID 37671635)
- lipopolysaccharide, E coli O55-B5 results in increased inflammatory response, in Body Regions (PMID 29378952)
- [lipopolysaccharide, E coli O55-B5 results in increased inflammatory response] which results in increased expression of IL1B mRNA, in Hepatocytes, Cell Line (PMID 34780724)
- [lipopolysaccharide, E coli O55-B5 results in increased inflammatory response] which results in increased expression of IL6 mRNA, in Hepatocytes, Cell Line (PMID 34780724)
- [lipopolysaccharide, E coli O55-B5 results in increased inflammatory response] which results in increased expression of TNF mRNA, in Hepatocytes, Cell Line (PMID 34780724)
- MW167 inhibits the reaction [lipopolysaccharide, E coli O55-B5 results in increased inflammatory response], in Myocardium (PMID 37671635)
- nimbolide inhibits the reaction [[lipopolysaccharide, E coli O55-B5 results in increased inflammatory response] which results in increased expression of IL1B mRNA], in Hepatocytes, Cell Line (PMID 34780724)
- nimbolide inhibits the reaction [[lipopolysaccharide, E coli O55-B5 results in increased inflammatory response] which results in increased expression of IL6 mRNA], in Hepatocytes, Cell Line (PMID 34780724)
- nimbolide inhibits the reaction [[lipopolysaccharide, E coli O55-B5 results in increased inflammatory response] which results in increased expression of TNF mRNA], in Hepatocytes, Cell Line (PMID 34780724)
- lipopolysaccharide, E coli O55-B5 affects iron ion homeostasis, in Lung (PMID 38454815)
- lipopolysaccharide, E coli O55-B5 affects iron ion homeostasis, in Uterus (PMID 37734199)
- [lipopolysaccharide, E coli O55-B5 affects iron ion homeostasis] which results in increased abundance of Iron, in Lung (PMID 38454815)
- [lipopolysaccharide, E coli O55-B5 affects iron ion homeostasis] which results in increased abundance of Iron, in Uterus (PMID 37734199)
- nuciferine inhibits the reaction [[lipopolysaccharide, E coli O55-B5 affects iron ion homeostasis] which results in increased abundance of Iron], in Uterus (PMID 37734199)
- tempol inhibits the reaction [[lipopolysaccharide, E coli O55-B5 affects iron ion homeostasis] which results in increased abundance of Iron], in Lung (PMID 38454815)
- 2-(1-carboxy-2-(3-(3,5-dichlorobenzyl)-3H-imidazol-4-yl)ethylamino)-4-methylpentanoic acid inhibits the reaction [lipoxin A4 inhibits the reaction [lipopolysaccharide, E coli O55-B5 results in increased leukocyte migration involved in inflammatory response]], in Lung (PMID 29969931)
- (2-(4-(4-isopropoxybenzyl)-phenylamino) imidazoline) inhibits the reaction [ONO 1301 inhibits the reaction [[Galactosamine co-treated with lipopolysaccharide, E coli O55-B5] results in increased leukocyte migration involved in inflammatory response]], in Liver (PMID 28887131)
- 2''-galloylhyperin inhibits the reaction [lipopolysaccharide, E coli O55-B5 results in increased leukocyte migration involved in inflammatory response], in Lung (PMID 30849337)
- 3-benzyl-5-((2-nitrophenoxy)methyl)dihydrofuran-2(3H)-one inhibits the reaction [Metformin inhibits the reaction [lipopolysaccharide, E coli O55-B5 results in increased leukocyte migration involved in inflammatory response]], in Lung (PMID 29859833)
- 4,6-dimorpholino-N-(4-nitrophenyl)-1,3,5-triazin-2-amine inhibits the reaction [nuciferine inhibits the reaction [lipopolysaccharide, E coli O55-B5 results in increased leukocyte migration involved in inflammatory response]], in Uterus (PMID 37734199)
- 7-Ala-angiotensin (1-7) inhibits the reaction [lipoxin A4 inhibits the reaction [lipopolysaccharide, E coli O55-B5 results in increased leukocyte migration involved in inflammatory response]], in Lung (PMID 29969931)
- Acetylcysteine inhibits the reaction [lipopolysaccharide, E coli O55-B5 results in increased leukocyte migration involved in inflammatory response], in Lung (PMID 37369159)
- beraprost inhibits the reaction [[Galactosamine co-treated with lipopolysaccharide, E coli O55-B5] results in increased leukocyte migration involved in inflammatory response], in Liver (PMID 28887131)
- Dexamethasone inhibits the reaction [lipopolysaccharide, E coli O55-B5 results in increased leukocyte migration involved in inflammatory response], in Lung (PMID 30849337)
- dorsomorphin inhibits the reaction [Metformin inhibits the reaction [lipopolysaccharide, E coli O55-B5 results in increased leukocyte migration involved in inflammatory response]], in Lung (PMID 29859833)
- dorsomorphin inhibits the reaction [nuciferine inhibits the reaction [lipopolysaccharide, E coli O55-B5 results in increased leukocyte migration involved in inflammatory response]], in Uterus (PMID 37734199)
- [Galactosamine co-treated with lipopolysaccharide, E coli O55-B5] results in increased leukocyte migration involved in inflammatory response, in Liver (PMID 28887131)
- GDF11 protein affects the reaction [[lipopolysaccharide, E coli O55-B5 co-treated with Galactosamine] results in increased leukocyte migration involved in inflammatory response], in Hepatocytes (PMID 37934488)
- hesperetin inhibits the reaction [lipopolysaccharide, E coli O55-B5 results in increased leukocyte migration involved in inflammatory response], in Lung (PMID 32762101)
- Kynurenic Acid inhibits the reaction [[lipopolysaccharide, E coli O55-B5 results in increased leukocyte migration involved in inflammatory response] which results in increased activity of MPO protein], in Uterus (PMID 35123988)
- [lipopolysaccharide, E coli O55-B5 co-treated with Galactosamine] results in increased leukocyte migration involved in inflammatory response, in Hepatocytes (PMID 37934488)
- lipopolysaccharide, E coli O55-B5 results in increased leukocyte migration involved in inflammatory response, in Lung (PMID 26731479, 29859833, 29969931)
- lipopolysaccharide, E coli O55-B5 results in increased leukocyte migration involved in inflammatory response, in Liver (PMID 26731479)
- lipopolysaccharide, E coli O55-B5 results in increased leukocyte migration involved in inflammatory response, in Kidney (PMID 26731479)
- lipopolysaccharide, E coli O55-B5 results in increased leukocyte migration involved in inflammatory response, in Endometrium (PMID 35123988)
- lipopolysaccharide, E coli O55-B5 results in increased leukocyte migration involved in inflammatory response, in Mammary Glands, Animal (PMID 35526564)
- lipopolysaccharide, E coli O55-B5 results in increased leukocyte migration involved in inflammatory response, in Uterus (PMID 37734199)
- [lipopolysaccharide, E coli O55-B5 results in increased leukocyte migration involved in inflammatory response] which results in increased activity of MPO protein, in Endometrium (PMID 35123988)
- lipoxin A4 inhibits the reaction [lipopolysaccharide, E coli O55-B5 results in increased leukocyte migration involved in inflammatory response], in Lung (PMID 29969931)
- Metformin inhibits the reaction [lipopolysaccharide, E coli O55-B5 results in increased leukocyte migration involved in inflammatory response], in Lung (PMID 29859833)
- MIR410 mRNA affects the reaction [hesperetin inhibits the reaction [lipopolysaccharide, E coli O55-B5 results in increased leukocyte migration involved in inflammatory response]], in Lung (PMID 32762101)
- MIR410 mRNA inhibits the reaction [lipopolysaccharide, E coli O55-B5 results in increased leukocyte migration involved in inflammatory response], in Lung (PMID 32762101)
- nuciferine inhibits the reaction [lipopolysaccharide, E coli O55-B5 results in increased leukocyte migration involved in inflammatory response], in Uterus (PMID 37734199)
- ONO 1301 inhibits the reaction [[Galactosamine co-treated with lipopolysaccharide, E coli O55-B5] results in increased leukocyte migration involved in inflammatory response], in Liver (PMID 28887131)
- S-allylmercapto-N-acetylcysteine inhibits the reaction [lipopolysaccharide, E coli O55-B5 results in increased leukocyte migration involved in inflammatory response], in Lung (PMID 37369159)
- stattic inhibits the reaction [[Galactosamine co-treated with lipopolysaccharide, E coli O55-B5] results in increased leukocyte migration involved in inflammatory response], in Liver (PMID 28887131)
- tetralin analog inhibits the reaction [lipopolysaccharide, E coli O55-B5 results in increased leukocyte migration involved in inflammatory response], in Lung (PMID 26731479)
- tetralin analog inhibits the reaction [lipopolysaccharide, E coli O55-B5 results in increased leukocyte migration involved in inflammatory response], in Liver (PMID 26731479)
- tetralin analog inhibits the reaction [lipopolysaccharide, E coli O55-B5 results in increased leukocyte migration involved in inflammatory response], in Kidney (PMID 26731479)
- 2''-galloylhyperin inhibits the reaction [lipopolysaccharide, E coli O55-B5 results in increased lipid catabolic process], in Lung (PMID 30849337)
- asperuloside inhibits the reaction [[lipopolysaccharide, E coli O55-B5 affects lipid catabolic process] which results in increased abundance of Malondialdehyde], in RAW 264.7 Cells (PMID 33974900)
- Dexamethasone inhibits the reaction [lipopolysaccharide, E coli O55-B5 results in increased lipid catabolic process], in Lung (PMID 30849337)
- hesperetin inhibits the reaction [[lipopolysaccharide, E coli O55-B5 affects lipid catabolic process] which results in increased abundance of Malondialdehyde], in Lung (PMID 32762101)
- lipopolysaccharide, E coli O55-B5 affects lipid catabolic process, in Lung (PMID 32762101)
- lipopolysaccharide, E coli O55-B5 affects lipid catabolic process, in RAW 264.7 Cells (PMID 33974900)
- [lipopolysaccharide, E coli O55-B5 affects lipid catabolic process] which results in increased abundance of Malondialdehyde, in Lung (PMID 32762101)
- [lipopolysaccharide, E coli O55-B5 affects lipid catabolic process] which results in increased abundance of Malondialdehyde, in RAW 264.7 Cells (PMID 33974900)
- [lipopolysaccharide, E coli O55-B5 co-treated with Galactosamine] results in increased lipid catabolic process, in Liver (PMID 24830863)
- lipopolysaccharide, E coli O55-B5 results in increased lipid catabolic process, in Lung (PMID 30849337)
- 2-chloro-5-nitrobenzanilide inhibits the reaction [geraniol inhibits the reaction [[lipopolysaccharide, E coli O55-B5 co-treated with Galactosamine] results in increased lipid oxidation]], in Liver (PMID 30550845)
- 2-chloro-5-nitrobenzanilide inhibits the reaction [geraniol inhibits the reaction [[[lipopolysaccharide, E coli O55-B5 co-treated with Galactosamine] results in increased lipid oxidation] which results in increased abundance of Malondialdehyde]], in Liver (PMID 30550845)
- corynoline inhibits the reaction [lipopolysaccharide, E coli O55-B5 results in increased lipid oxidation], in Mammary Glands, Animal, Leukocytes (PMID 34477289)
- corynoline inhibits the reaction [[lipopolysaccharide, E coli O55-B5 results in increased lipid oxidation] which results in increased abundance of Malondialdehyde], in Mammary Glands, Animal, Leukocytes (PMID 34477289)
- geraniol inhibits the reaction [[lipopolysaccharide, E coli O55-B5 co-treated with Galactosamine] results in increased lipid oxidation], in Liver (PMID 30550845)
- geraniol inhibits the reaction [[[lipopolysaccharide, E coli O55-B5 co-treated with Galactosamine] results in increased lipid oxidation] which results in increased abundance of Malondialdehyde], in Liver (PMID 30550845)
- leonurine inhibits the reaction [lipopolysaccharide, E coli O55-B5 results in increased lipid oxidation], in Plasma (PMID 31005592)
- leonurine inhibits the reaction [[lipopolysaccharide, E coli O55-B5 results in increased lipid oxidation] which results in increased abundance of Malondialdehyde], in Plasma (PMID 31005592)
- [lipopolysaccharide, E coli O55-B5 co-treated with Galactosamine] results in increased lipid oxidation, in Liver (PMID 30550845)
- [[lipopolysaccharide, E coli O55-B5 co-treated with Galactosamine] results in increased lipid oxidation] which results in increased abundance of Malondialdehyde, in Liver (PMID 30550845)
- lipopolysaccharide, E coli O55-B5 results in increased lipid oxidation, in Plasma (PMID 31005592)
- lipopolysaccharide, E coli O55-B5 results in increased lipid oxidation, in Mammary Glands, Animal, Leukocytes (PMID 34477289)
- lipopolysaccharide, E coli O55-B5 results in increased lipid oxidation, in Lung (PMID 38454815)
- lipopolysaccharide, E coli O55-B5 results in increased lipid oxidation, in Uterus (PMID 37734199)
- [lipopolysaccharide, E coli O55-B5 results in increased lipid oxidation] which results in increased abundance of 4-hydroxy-2-nonenal, in Uterus (PMID 37734199)
- [lipopolysaccharide, E coli O55-B5 results in increased lipid oxidation] which results in increased abundance of Malondialdehyde, in Plasma (PMID 31005592)
- [lipopolysaccharide, E coli O55-B5 results in increased lipid oxidation] which results in increased abundance of Malondialdehyde, in Mammary Glands, Animal, Leukocytes (PMID 34477289)
- [lipopolysaccharide, E coli O55-B5 results in increased lipid oxidation] which results in increased abundance of Malondialdehyde, in Lung (PMID 38454815)
- [lipopolysaccharide, E coli O55-B5 results in increased lipid oxidation] which results in increased abundance of Malondialdehyde, in Uterus (PMID 37734199)
- nuciferine inhibits the reaction [[lipopolysaccharide, E coli O55-B5 results in increased lipid oxidation] which results in increased abundance of 4-hydroxy-2-nonenal], in Uterus (PMID 37734199)
- nuciferine inhibits the reaction [[lipopolysaccharide, E coli O55-B5 results in increased lipid oxidation] which results in increased abundance of Malondialdehyde], in Uterus (PMID 37734199)
- tempol inhibits the reaction [[lipopolysaccharide, E coli O55-B5 results in increased lipid oxidation] which results in increased abundance of Malondialdehyde], in Lung (PMID 38454815)
- [bisphenol A promotes the reaction [[lipopolysaccharide, E coli O55-B5 co-treated with IFNG protein] results in increased macrophage activation]] which results in increased activity of NOS2 protein, in Peritoneal Cavity, Macrophages (PMID 31108126)
- [bisphenol A promotes the reaction [[lipopolysaccharide, E coli O55-B5 co-treated with IFNG protein] results in increased macrophage activation]] which results in increased expression of CCL2 mRNA, in Peritoneal Cavity, Macrophages (PMID 31108126)
- [bisphenol A promotes the reaction [[lipopolysaccharide, E coli O55-B5 co-treated with IFNG protein] results in increased macrophage activation]] which results in increased expression of IL6 mRNA, in Peritoneal Cavity, Macrophages (PMID 31108126)
- [bisphenol A promotes the reaction [[lipopolysaccharide, E coli O55-B5 co-treated with IFNG protein] results in increased macrophage activation]] which results in increased expression of IRF5 mRNA, in Peritoneal Cavity, Macrophages (PMID 31108126)
- [bisphenol A promotes the reaction [[lipopolysaccharide, E coli O55-B5 co-treated with IFNG protein] results in increased macrophage activation]] which results in increased expression of IRF5 protein, in Peritoneal Cavity, Macrophages (PMID 31108126)
- [bisphenol A promotes the reaction [[lipopolysaccharide, E coli O55-B5 co-treated with IFNG protein] results in increased macrophage activation]] which results in increased expression of ITGAX mRNA, in Peritoneal Cavity, Macrophages (PMID 31108126)
- [bisphenol A promotes the reaction [[lipopolysaccharide, E coli O55-B5 co-treated with IFNG protein] results in increased macrophage activation]] which results in increased expression of NOS2 mRNA, in Peritoneal Cavity, Macrophages (PMID 31108126)
- [bisphenol A promotes the reaction [[lipopolysaccharide, E coli O55-B5 co-treated with IFNG protein] results in increased macrophage activation]] which results in increased expression of TNF mRNA, in Peritoneal Cavity, Macrophages (PMID 31108126)
- [bisphenol A promotes the reaction [[lipopolysaccharide, E coli O55-B5 co-treated with IFNG protein] results in increased macrophage activation]] which results in increased secretion of CCL2 protein, in Peritoneal Cavity, Macrophages (PMID 31108126)
- [bisphenol A promotes the reaction [[lipopolysaccharide, E coli O55-B5 co-treated with IFNG protein] results in increased macrophage activation]] which results in increased secretion of IL6 protein, in Peritoneal Cavity, Macrophages (PMID 31108126)
- [bisphenol A promotes the reaction [[lipopolysaccharide, E coli O55-B5 co-treated with IFNG protein] results in increased macrophage activation]] which results in increased secretion of TNF protein, in Peritoneal Cavity, Macrophages (PMID 31108126)
- [[lipopolysaccharide, E coli O55-B5 co-treated with IFNG protein] results in increased macrophage activation] which results in increased activity of NOS2 protein, in Peritoneal Cavity, Macrophages (PMID 31108126)
- hesperetin inhibits the reaction [lipopolysaccharide, E coli O55-B5 results in increased macrophage migration], in Lung (PMID 32762101)
- lipopolysaccharide, E coli O55-B5 results in increased macrophage migration, in Lung (PMID 32762101)
- MIR410 mRNA affects the reaction [hesperetin inhibits the reaction [lipopolysaccharide, E coli O55-B5 results in increased macrophage migration]], in Lung (PMID 32762101)
- MIR410 mRNA inhibits the reaction [lipopolysaccharide, E coli O55-B5 results in increased macrophage migration], in Lung (PMID 32762101)
- Ethanol promotes the reaction [lipopolysaccharide, E coli O55-B5 results in decreased maintenance of blood-brain barrier], in Brain (PMID 33516661)
- lipopolysaccharide, E coli O55-B5 results in decreased maintenance of blood-brain barrier, in Brain (PMID 33516661)
- lipopolysaccharide, E coli O55-B5 results in increased microglial cell activation, in Hippocampus, Microglia (PMID 31202640)
- neurostatin inhibits the reaction [lipopolysaccharide, E coli O55-B5 results in increased microglial cell activation], in Hippocampus, Microglia (PMID 31202640)
- T 0070907 inhibits the reaction [VCE-003 inhibits the reaction [lipopolysaccharide, E coli O55-B5 results in increased microglial cell activation]], in Pars Compacta (PMID 29338785)
- T 0070907 inhibits the reaction [VCE-003 inhibits the reaction [[lipopolysaccharide, E coli O55-B5 results in increased microglial cell activation] which results in increased expression of AIF1 protein]], in Pars Compacta (PMID 29338785)
- T 0070907 inhibits the reaction [VCE-003 inhibits the reaction [[lipopolysaccharide, E coli O55-B5 results in increased microglial cell activation] which results in increased expression of CD68 protein]], in Pars Compacta (PMID 29338785)
- 6-methoxyflavone inhibits the reaction [lipopolysaccharide, E coli O55-B5 results in increased microglial cell proliferation], in Prefrontal Cortex (PMID 35272244)
- 6-methoxyflavone inhibits the reaction [lipopolysaccharide, E coli O55-B5 results in increased microglial cell proliferation], in Substantia Nigra (PMID 35272244)
- lipopolysaccharide, E coli O55-B5 results in increased microglial cell proliferation, in Prefrontal Cortex (PMID 35272244)
- lipopolysaccharide, E coli O55-B5 results in increased microglial cell proliferation, in Substantia Nigra (PMID 35272244)
- 3,5-dibromo-4-(3,4-dimethoxyphenyl)-1H-pyrrole-2-carboxylic acid ethyl ester inhibits the reaction [lipopolysaccharide, E coli O55-B5 results in increased microtubule polymerization], in Macrophages, Cell Line, Transformed (PMID 26790578)
- lipopolysaccharide, E coli O55-B5 results in increased microtubule polymerization, in Macrophages, Cell Line, Transformed (PMID 26790578)
- 2-(4-morpholinyl)-8-phenyl-4H-1-benzopyran-4-one affects the reaction [GDF11 protein affects the reaction [[lipopolysaccharide, E coli O55-B5 co-treated with Galactosamine] results in increased necrotic cell death]], in Hepatocytes (PMID 37934488)
- GDF11 protein affects the reaction [[lipopolysaccharide, E coli O55-B5 co-treated with Galactosamine] results in increased necrotic cell death], in Hepatocytes (PMID 37934488)
- [lipopolysaccharide, E coli O55-B5 co-treated with Galactosamine] results in increased necrotic cell death, in Hepatocytes (PMID 37934488)
- lipopolysaccharide, E coli O55-B5 results in increased necrotic cell death, in Uterus (PMID 37734199)
- nuciferine inhibits the reaction [lipopolysaccharide, E coli O55-B5 results in increased necrotic cell death], in Uterus (PMID 37734199)
- lipopolysaccharide, E coli O55-B5 results in increased negative regulation of brood size, in Uterus (PMID 37734199)
- nuciferine inhibits the reaction [lipopolysaccharide, E coli O55-B5 results in increased negative regulation of brood size], in Uterus (PMID 37734199)
- [Alendronate co-treated with Lovastatin co-treated with lipopolysaccharide, E coli O55-B5] results in increased negative regulation of cholesterol biosynthetic process, in RAW 264.7 Cells (PMID 21430599)
- geraniol inhibits the reaction [[Alendronate co-treated with Lovastatin co-treated with lipopolysaccharide, E coli O55-B5] results in increased negative regulation of cholesterol biosynthetic process], in RAW 264.7 Cells (PMID 21430599)
- lipopolysaccharide, E coli O55-B5 promotes the reaction [[Alendronate co-treated with Lovastatin] results in increased negative regulation of cholesterol biosynthetic process], in RAW 264.7 Cells (PMID 21430599)
- lonafarnib inhibits the reaction [[Alendronate co-treated with Lovastatin co-treated with lipopolysaccharide, E coli O55-B5] results in increased negative regulation of cholesterol biosynthetic process], in RAW 264.7 Cells (PMID 21430599)
- manumycin inhibits the reaction [[Alendronate co-treated with Lovastatin co-treated with lipopolysaccharide, E coli O55-B5] results in increased negative regulation of cholesterol biosynthetic process], in RAW 264.7 Cells (PMID 21430599)
- tipifarnib inhibits the reaction [[Alendronate co-treated with Lovastatin co-treated with lipopolysaccharide, E coli O55-B5] results in increased negative regulation of cholesterol biosynthetic process], in RAW 264.7 Cells (PMID 21430599)
- 3,5-dibromo-4-(3,4-dimethoxyphenyl)-1H-pyrrole-2-carboxylic acid ethyl ester analog inhibits the reaction [lipopolysaccharide, E coli O55-B5 results in increased negative regulation of microtubule depolymerization], in RAW 264.7 Cells (PMID 29247640)
- lipopolysaccharide, E coli O55-B5 results in increased negative regulation of microtubule depolymerization, in RAW 264.7 Cells (PMID 29247640)
- Nocodazole inhibits the reaction [lipopolysaccharide, E coli O55-B5 results in increased negative regulation of microtubule depolymerization], in RAW 264.7 Cells (PMID 29247640)
- leonurine inhibits the reaction [lipopolysaccharide, E coli O55-B5 results in increased negative regulation of superoxide dismutase activity], in Plasma (PMID 31005592)
- lipopolysaccharide, E coli O55-B5 results in increased negative regulation of superoxide dismutase activity, in Plasma (PMID 31005592)
- [Inflammation Mediators results in increased negative regulation of toll-like receptor 4 signaling pathway] inhibits the reaction [lipopolysaccharide, E coli O55-B5 results in increased expression of IRAK4 protein modified form], in RAW 264.7 Cells (PMID 33706241)
- [Inflammation Mediators results in increased negative regulation of toll-like receptor 4 signaling pathway] inhibits the reaction [lipopolysaccharide, E coli O55-B5 results in increased expression of MYD88 protein], in RAW 264.7 Cells (PMID 33706241)
- [Inflammation Mediators results in increased negative regulation of toll-like receptor 4 signaling pathway] inhibits the reaction [lipopolysaccharide, E coli O55-B5 results in increased expression of NOS2 protein], in RAW 264.7 Cells (PMID 33706241)
- [Inflammation Mediators results in increased negative regulation of toll-like receptor 4 signaling pathway] inhibits the reaction [lipopolysaccharide, E coli O55-B5 results in increased expression of PTGS2 protein], in RAW 264.7 Cells (PMID 33706241)
- [Inflammation Mediators results in increased negative regulation of toll-like receptor 4 signaling pathway] inhibits the reaction [lipopolysaccharide, E coli O55-B5 results in increased positive regulation of nitric oxide biosynthetic process], in RAW 264.7 Cells (PMID 33706241)
- [Inflammation Mediators results in increased negative regulation of toll-like receptor 4 signaling pathway] inhibits the reaction [[lipopolysaccharide, E coli O55-B5 results in increased positive regulation of nitric oxide biosynthetic process] which results in increased secretion of Nitric Oxide], in RAW 264.7 Cells (PMID 33706241)
